Functional investigation of lncRNAs
Cisplatin induces HepG2 cell cycle arrest through targeting specific long noncoding RNAs and the p53 signaling pathway. Ping Wang, et al. Oncol Lett. 2016 Dec;12(6):4605-4612. PMC5228559, F2

Functional investigation of lncRNAs. (A) lncRNA-gene co-expression network. Nodes were lncRNAs (triangles) and genes (circles). lncRNAs and genes were connected if they were significantly co-expressed. Red and blue lines represent positive and negative co-expressed associations, respectively. Different background color represents different pathways where the gene annotated. (B) p53 signaling pathway. Red marks represent the genes that were co-expressed with lncRNAs. lncRNA, long noncoding RNA.
